Organism: Hyphomonas neptunium (strain ATCC 15444)

Sub-pathway: AMP from ADP
Step 1 of 1: Adenylate kinase, gene adk (HNE_2830), UniProt Q0BYD5, EC 2.7.4.3
  AMP + ATP = 2 ADP [RHEA:12973]
  Location: Cytoplasm
  Evidence for the pathway: by sequence model

Pathway: AMP biosynthesis via salvage pathway (purine metabolism) in Hyphomonas neptunium (strain ATCC 15444).
